# Putative NAD(P)H nitroreductase YdjA (ydjA, b1765, UniProt P0ACY1)

Organism: Escherichia coli K-12 MG1655
EC: 1.-.-.-
General function: oxidoreductase activity

## Gene Ontology
Function: FMN binding; oxidoreductase activity